Pathway: CTP biosynthesis via de novo pathway
Organism: Salmonella paratyphi B (strain ATCC BAA-1250 / SPB7)

Class: Pyrimidine metabolism

Sub-pathway: CTP from UDP
Step 2 of 2: CTP synthase, gene pyrG (SPAB_03666), UniProt A9N2F5, EC 6.3.4.2
  UTP + L-glutamine + ATP + H2O = CTP + L-glutamate + ADP + phosphate + 2 H(+) [RHEA:26426]
  L-glutamine + H2O = L-glutamate + NH4(+) [RHEA:15889]
  UTP + NH4(+) + ATP = CTP + ADP + phosphate + 2 H(+) [RHEA:16597]
  Regulation: Allosterically activated by GTP, when glutamine is the substrate; GTP has no effect on the reaction when ammonia is the substrate. The allosteric effector GTP functions by stabilizing the protein conformation that binds the tetrahedral intermediate(s) formed during glutamine hydrolysis. Inhibited by the product CTP, via allosteric rather than competitive inhibition.
  Evidence for the pathway: by sequence model
